MNXR164960: reaction in the MetaNetX namespace

Reaction: a [histone H4] N6,N6-dimethyl-L-lysine-20 + S-adenosyl-L-methionine = a [histone H4] N6,N6,N6-trimethyl-L-lysine-20 + S-adenosyl-L-homocysteine + H(+)
Mass and charge balanced.
Compounds:
- a [histone H4] N6,N6-dimethyl-L-lysine-20 (MNXM1089760; metacycM:Histone-H4-K20m2), C8H17N2O*2, charge 1, SMILES [*]N[C@@H](CCCC[NH+](C)C)C([*])=O
- S-adenosyl-L-methionine (MNXM1363767; chebi:59789), C15H23N6O5S, charge 1, SMILES C[S+](CC[C@H]([NH3+])C(=O)[O-])C[C@H]1O[C@@H](N2C=NC3=C2N=CN=C3N)[C@H](O)[C@@H]1O
- a [histone H4] N6,N6,N6-trimethyl-L-lysine-20 (MNXM1089761; metacycM:Histone-H4-K20m3), C9H19N2O*2, charge 1, SMILES [*]N[C@@H](CCCC[N+](C)(C)C)C([*])=O
- S-adenosyl-L-homocysteine (MNXM1102167; chebi:57856), C14H20N6O5S, charge 0, SMILES NC1=NC=NC2=C1N=CN2[C@@H]1O[C@H](CSCC[C@H]([NH3+])C(=O)[O-])[C@@H](O)[C@H]1O
- H(+) (MNXM1; mnx:PROTON), H, charge 1, SMILES [H+]

The same reaction in each source database:
- MetaCyc RXN-20615: S-adenosyl-L-methionine + a [histone H4] N6,N6-dimethyl-L-lysine-20 => S-adenosyl-L-homocysteine + a [histone H4] N6,N6,N6-trimethyl-L-lysine-20 + H+
